MNXR164007: tabersonine 3-oxygenase

Reaction: a reduced flavin + (-)-tabersonine + O2 = an oxidized flavin + (3R)-1,2-didehydro-3-hydroxy-2,3-dihydrotabersonine + H2O
Not balanced or not checked.
Compounds:
- a reduced flavin (MNXM728238; chebi:62787), C12H11N4O2*, charge 0, SMILES [*]N1C2=CC(C)=C(C)C=C2NC2=C1NC(=O)NC2=O
- (-)-tabersonine (MNXM728250; chebi:57893), C21H25N2O2, charge 1, SMILES CC[C@]12C=CC[NH+]3CC[C@@]4(C5=CC=CC=C5NC4=C(C(=O)OC)C1)[C@@H]32
- O2 (MNXM735438; chebi:15379), O2, charge 0, SMILES O=O
- an oxidized flavin (MNXM729100; chebi:60531), C12H8N4O2*, charge -1, SMILES [*]N1C2=CC(C)=C(C)C=C2N=C2C(=O)[N-]C(=O)N=C21
- (3R)-1,2-didehydro-3-hydroxy-2,3-dihydrotabersonine (MNXM745516; chebi:138462), C21H25N2O3, charge 1, SMILES CC[C@]12C=CC[NH+]3CC[C@]4(C(=NC5=C4C=CC=C5)[C@@](O)(C(=O)OC)C1)[C@@H]32
- H2O (WATER; mnx:WATER), H2O, charge 0, SMILES [H]O[H]
EC numbers: 1.14.14.50 (tabersonine 3-oxygenase)

The same reaction in each source database:
- MetaCyc RXN-18615: tabersonine + a reduced [NADPH-hemoprotein reductase] + dioxygen => (3R)-3-hydroxy-1,2-didehydro-2,3-dihydrotabersonine + an oxidized [NADPH-hemoprotein reductase] + H2O
